Smc5 (MGI:MGI:2385088)
GO-CAM causal activity model. Organism: Mus musculus.

Annotated activities:
- Smc5 acts causally upstream of or within protein localization to chromosome, centromeric region (occurs in embryonic stem cell; happens during mitotic prometaphase; input Smc4) [mutant phenotype: PMID 26919979]
- Smc5 acts causally upstream of or within mitotic cell cycle phase transition [mutant phenotype: PMID 26919979]
- Smc5 acts causally upstream of or within internal peptidyl-lysine acetylation (occurs in embryonic stem cell; input PR:000050231) [mutant phenotype: PMID 26919979]
- Smc5 has no recorded molecular function [no data found: GO_REF:0000015]
- Smc5 acts causally upstream of or within chromosome segregation [mutant phenotype: PMID 26919979]
- Smc5 acts causally upstream of or within protein localization to chromosome, centromeric region (occurs in embryonic stem cell; happens during mitotic prometaphase; input Plk1) [mutant phenotype: PMID 26919979]
- Smc5 acts causally upstream of or within chromosome condensation (occurs in embryonic stem cell) [mutant phenotype: PMID 26919979]
- Smc5 acts causally upstream of or within stem cell population maintenance (occurs in embryonic stem cell) [mutant phenotype: PMID 26919979]
Other statements:
- Smc5 (located in chromosome, centromeric region (part of embryonic stem cell; existence starts and ends during mitotic anaphase)) [direct assay: PMID 26919979]
- Smc5 (located in chromosome, centromeric region (part of embryonic stem cell; existence starts and ends during mitotic metaphase)) [direct assay: PMID 26919979]
- Smc5 (located in chromosome, centromeric region (part of embryonic stem cell; existence starts and ends during mitotic prometaphase)) [direct assay: PMID 26919979]
- Smc5 (located in cytoplasm (part of embryonic stem cell; existence starts and ends during mitotic interphase)) [direct assay: PMID 26919979]
- Smc5 (located in nucleus (part of embryonic stem cell; existence starts and ends during telophase)) [direct assay: PMID 26919979]
- Smc5 (part of Smc5-Smc6 complex (part of embryonic stem cell)) [direct assay: PMID 26919979]